Saccharomyces cerevisiae S288C: enzymatic reactions outside pathways, EC 6.3

Source: YeastCyc

Reactions:
- a [lipoyl-carrier protein]-L-lysine + octanoate + ATP <=> a [lipoyl-carrier protein] N6-octanoyl-L-lysine + AMP + diphosphate + H+ (EC 6.3.1.20; RXN0-5098)
   enzyme: putative lipoate--protein ligase, encoded by AIM22 (YJL046W)
- [glycine cleavage system lipoyl-carrier protein]-L-lysine + ATP + (R)-lipoate => AMP + diphosphate + a [glycine-cleavage complex H protein] N6-[(R)-lipoyl]-L-lysine + H+ (EC 6.3.1.20; RXN0-1141)
   enzyme: putative lipoate--protein ligase, encoded by AIM22 (YJL046W)
- a [lipoyl-carrier protein]-L-lysine + (R)-lipoate + ATP => a [lipoyl-carrier protein]-N6-[(R)-lipoyl]-L-lysine + AMP + diphosphate + H+ (EC 6.3.1.20; RXN-17127)
   enzyme: putative lipoate--protein ligase, encoded by AIM22 (YJL046W)
- ATP + detyrosinated α-tubulin + L-tyrosine => tyrosinated α-tubulin + ADP + phosphate + H+ (EC 6.3.2.25; 6.3.2.25-RXN)
   enzyme: putative tubulin tyrosine ligase, encoded by PBY1 (YBR094W)
- O-ureido-L-homoserine + L-aspartate + ATP => H+ + canavaninosuccinate + AMP + diphosphate (EC 6.3.4.5; RXN-10)
   enzyme: argininosuccinate synthase, encoded by ARG1 (YOL058W)
- a (6S)-5-formyltetrahydrofolate + L-glutamate + ATP => a (6S)-5-formyltetrahydrofolate + ADP + phosphate (EC 6.3.2.17; RXN-6341)
   enzyme: tetrahydrofolate synthase, encoded by MET7 (YOR241W)
   enzyme: putative tetrahydrofolate synthase, encoded by RMA1 (YKL132C)
- L-glutamate + L-alanine + ATP => γ-L-glutamyl-D-alanine + ADP + phosphate + H+ (EC 6.3.2.2; RXN-20406)
   enzyme: glutamate--cysteine ligase, encoded by GSH1 (YJL101C)
- L-glutamate + (S)-2-aminobutanoate + ATP => γ-L-glutamyl-(S)-2-aminobutanoate + ADP + phosphate + H+ (EC 6.3.2.2; RXN-20400)
   enzyme: glutamate--cysteine ligase, encoded by GSH1 (YJL101C)
- L-glutamine + an L-glutamyl-[tRNAGln] + ATP + H2O => L-glutamate + an L-glutaminyl-[tRNAGln] + phosphate + ADP + H+ (EC 6.3.5.7; 6.3.5.7-RXN)
   enzyme: glutaminyl-tRNA synthase (glutamine-hydrolysing), gene not recorded (protein CPX-416)
